Organism: Homo sapiens
EC: 3.1.3.16
Location: Cytoplasmic
General function: Involved in catalytic activity
Specific function: Enzyme with a broad specificity. Dephosphorylates CDK2 and CDK6 in vitro.
Domains: PP2C (PF00481), PP2C_C (PF07830)

Reactions
A phosphoprotein + Water = a protein + Phosphate (experimental data)

Associated metabolites
Magnesium; Manganese; Phosphate; Calcium; Water

Pathways
MAPK signaling pathway (map04010)

Gene Ontology
Biological process: cytokine-mediated signaling pathway; peptidyl-threonine dephosphorylation
Cellular component: cytosol
Component: protein complex; macromolecular complex; protein serine/threonine phosphatase complex
Function: binding; hydrolase activity, acting on ester bonds; catalytic activity; hydrolase activity; metal ion binding; transition metal ion binding; phosphoric ester hydrolase activity; phosphatase activity; magnesium ion binding; manganese ion binding; cation binding; phosphoprotein phosphatase activity; ion binding; protein serine/threonine phosphatase activity
Molecular function: protein serine/threonine phosphatase activity; manganese ion binding; magnesium ion binding
Process: cellular metabolic process; phosphorus metabolic process; phosphate metabolic process; metabolic process; dephosphorylation; protein amino acid dephosphorylation

References
PMID 15489334, PMID 10931946, PMID 9684878, PMID 10934208, PMID 15913950

Protein: Protein phosphatase 1B (gene PPM1B, UniProt O75688, HMDBP08793, locus 2p21); also called PP2C-beta, Protein phosphatase 2C isoform beta